fabp1a (ZFIN:ZDB-GENE-020318-3)
Organism: Danio rerio
Type: Gene Ontology causal activity model

Annotated activities:
- fabp1a has fatty acid binding [sequence similarity: PMID 16857010]